gap junction beta-4 protein
KEGG ortholog K07623
Symbol: GJB4, CX30.3

## Diseases
- Erythrokeratodermia variabilis (H00710)

## Functional classification
- KEGG Orthology (KO) > Not Included in Pathway or Brite > Unclassified: signaling and cellular processes > Structural proteins

## Genes in model organisms
- Homo sapiens (human): GJB4
- Mus musculus (house mouse): Gjb4
- Rattus norvegicus (rat): Gjb4
- Danio rerio (zebrafish): gjb10

## References
- Hennemann H et al. Two gap junction genes, connexin 31.1 and 30.3, are closely linked on mouse chromosome 4 and preferentially expressed in skin. J Biol Chem 267:17225-33 (1992) PMID:1512260
